Curated model of A. baumannii AYE (BioModels MODEL2406250007): Fatty acid biosynthesis      (octadecenoic acid; c18:1)
Organism: Acinetobacter baumannii AYE
1 reaction and 8 genes.

reaction | equation | compartment | EC | gene rule | PMID
OCTEACP | Acetyl-ACP + 8 Malonyl-[acyl-carrier protein] + 15 NADPH => 8 Acyl carrier protein + 8 CO2 + 15 NADP+ + Octadecenoyl-ACP | cytosol | - | ABAYE_RS07935 or ABAYE_RS08850 or ABAYE_RS11380 or (ABAYE_RS14915 and ABAYE_RS16180 and ABAYE_RS14690 and ABAYE_RS12850 and ABAYE_RS08270) | -